Reaction: Glyoxylate + Propanoyl-CoA <-> L-erythro-3-Methylmalyl-CoA (SABIO-RK)

Haloarcula marismortui: malyl-CoA lyase (EC 4.1.3.24), aceB (Q5V0X0). Source: A methylaspartate cycle in haloarchaea (PMID 21252347).
  - Glyoxylate + Propanoyl-CoA => L-erythro-3-Methylmalyl-CoA; cofactor Mg2+; recombinant; pH 7, 37 °C; Km(Glyoxylate) 0.0008 M, Vmax 1.2e-05 mol s^-1 g^-1, Km(Propanoyl-CoA) 0.0089 M, concentration(Propanoyl-CoA) 0.001 M, concentration(Glyoxylate) 0.01 M
  - L-erythro-3-Methylmalyl-CoA => Propanoyl-CoA + Glyoxylate; recombinant; pH 7.8, 37 °C; Km(L-erythro-3-Methylmalyl-CoA) 0.00078 M, Vmax 3.333e-06 mol s^-1 g^-1
Haloarcula marismortui: malyl-CoA lyase (EC 4.1.3.24), citE1 (Q5V463). Source: A methylaspartate cycle in haloarchaea (PMID 21252347).
  - Propanoyl-CoA + Glyoxylate => L-erythro-3-Methylmalyl-CoA; cofactor Mg2+; recombinant; pH 7, 37 °C; Km(Glyoxylate) 0.0171 M, Vmax 0.000155 mol s^-1 g^-1, concentration(Glyoxylate) 0.01 M, concentration(Propanoyl-CoA) 0.001 M, Km(Propanoyl-CoA) 0.0002 M
  - L-erythro-3-Methylmalyl-CoA => Glyoxylate + Propanoyl-CoA; cofactor Mg2+; recombinant; pH 7.8, 37 °C; Vmax 5e-06 mol s^-1 g^-1, Km(L-erythro-3-Methylmalyl-CoA) 8e-05 M
Rhodobacter sphaeroides: malyl-CoA lyase (EC 4.1.3.24).
  - Propanoyl-CoA + Glyoxylate => L-erythro-3-Methylmalyl-CoA; rate law Michaelis-Menten; recombinant; pH 7.5, 30 °C; kcat 12 s^-1, concentration(Propanoyl-CoA) 0.001 M, Km(Glyoxylate) 0.0041 M, concentration(unknown compound) 0.0026 to 0.011 mg/ml, kcat/Km(Glyoxylate) 3000 M^-1 s^-1, concentration(Glyoxylate) 0.0012 to 0.01 M
Rhodobacter sphaeroides: malyl-CoA lyase (EC 4.1.3.24), mcl1 (Q3J5L6). Source: The apparent malate synthase activity of Rhodobacter sphaeroides is due to two paralogous enzymes, (3S)-Malyl-coenzyme A (CoA)/{beta}-methylmalyl-CoA lyase and (3S)- Malyl-CoA thioesterase (PMID 20047909).
  - Propanoyl-CoA + Glyoxylate => L-erythro-3-Methylmalyl-CoA; rate law Michaelis-Menten; recombinant; pH 7.5, 30 °C; kcat 12 s^-1, Km(Propanoyl-CoA) 0.0002 M, concentration(Propanoyl-CoA) 6e-05 to 0.001 M, concentration(unknown compound) 0.0026 to 0.011 mg/ml, concentration(Glyoxylate) 0.01 M
  - L-erythro-3-Methylmalyl-CoA => Propanoyl-CoA + Glyoxylate; rate law Michaelis-Menten; recombinant; pH 7.5, 30 °C; concentration(unknown compound) 0.0026 to 0.011 mg/ml, kcat 2.8 s^-1, concentration(L-erythro-3-Methylmalyl-CoA) 2e-05 to 0.0005 M, Km(L-erythro-3-Methylmalyl-CoA) 1e-05 M, kcat/Km(L-erythro-3-Methylmalyl-CoA) 2.8e+05 M^-1 s^-1